Left side:
- 1-(5Z,8Z,11Z,14Z-eicosatetraenoyl)-glycerol [1-arachidonoylglycerol]: CHEBI:75612; formula C23H38O4, charge 0; SMILES CCCCC/C=C\C/C=C\C/C=C\C/C=C\CCCC(=O)OCC(O)CO
- (9Z)-octadecenoyl-CoA [oleoyl-CoA(4−)]: CHEBI:57387; formula C39H64N7O17P3S, charge -4; SMILES CCCCCCCC/C=C\CCCCCCCC(=O)SCCNC(=O)CCNC(=O)[C@H](O)C(C)(C)COP(=O)([O-])OP(=O)([O-])OC[C@H]1O[C@@H](n2cnc3c(N)ncnc32)[C@H](O)[C@@H]1OP(=O)([O-])[O-]
Right side:
- 1-(5Z,8Z,11Z,14Z-eicosatetraenoyl)-2-(9Z-octadecenoyl)-glycerol [1-arachidonoyl-2-oleoylglycerol]: CHEBI:75611; formula C41H70O5, charge 0; SMILES CCCCC/C=C\C/C=C\C/C=C\C/C=C\CCCC(=O)OCC(CO)OC(=O)CCCCCCC/C=C\CCCCCCCC
- CoA [coenzyme A(4−)]: CHEBI:57287; formula C21H32N7O16P3S, charge -4; SMILES CC(C)(COP(=O)([O-])OP(=O)([O-])OC[C@H]1O[C@@H](n2cnc3c(N)ncnc32)[C@H](O)[C@@H]1OP(=O)([O-])[O-])[C@@H](O)C(=O)NCCC(=O)NCCS
Reaction SMILES (left to right): CCCCC/C=C\C/C=C\C/C=C\C/C=C\CCCC(=O)OCC(O)CO.CCCCCCCC/C=C\CCCCCCCC(=O)SCCNC(=O)CCNC(=O)[C@H](O)C(C)(C)COP(=O)([O-])OP(=O)([O-])OC[C@H]1O[C@@H](N2C=NC3=C2N=CN=C3N)[C@H](O)[C@@H]1OP(=O)([O-])[O-]>>CCCCC/C=C\C/C=C\C/C=C\C/C=C\CCCC(=O)OCC(CO)OC(=O)CCCCCCC/C=C\CCCCCCCC.CC(C)(COP(=O)([O-])OP(=O)([O-])OC[C@H]1O[C@@H](N2C=NC3=C2N=CN=C3N)[C@H](O)[C@@H]1OP(=O)([O-])[O-])[C@@H](O)C(=O)NCCC(=O)NCCS
Status: approved, chemically balanced.

Enzymes curated in Swiss-Prot (5 proteins, 3 organisms):
- Bos taurus (Bovine): MOGAT1, 2-acylglycerol O-acyltransferase 1 (Q70VZ7; physiological direction left-to-right; by similarity)
- Homo sapiens (Human): MOGAT2, 2-acylglycerol O-acyltransferase 2 (Q3SYC2; physiological direction left-to-right; curator inference; PMID:12621063); MOGAT1, 2-acylglycerol O-acyltransferase 1 (Q96PD6; physiological direction left-to-right; by similarity)
- Mus musculus (Mouse): Mogat2, 2-acylglycerol O-acyltransferase 2 (Q80W94; physiological direction left-to-right; by similarity); Mogat1, 2-acylglycerol O-acyltransferase 1 (Q91ZV4; physiological direction left-to-right; curator inference; PMID:12621063)

Literature: PMID:12621063

These participants make up RHEA:38139: 1-(5Z,8Z,11Z,14Z-eicosatetraenoyl)-glycerol + (9Z)-octadecenoyl-CoA = 1-(5Z,8Z,11Z,14Z-eicosatetraenoyl)-2-(9Z-octadecenoyl)-glycerol + CoA
Specific form of: a 1-acylglycerol + an acyl-CoA = a 1,2-diacylglycerol + CoA (RHEA:39943)
